Reaction: L-homocysteine + acetate = hydrogen sulfide + O Acetyl L homoserine
Not balanced or not checked.

The same reaction in each source database:
- BiGG: Acetate + L-Homocysteine = O Acetyl L homoserine C6H11NO4 + Hydrogen sulfide
- BiGG: Acetate + H+ + L-Homocysteine = Hydrogen sulfide + O Acetyl L homoserine C6H11NO4
- BiGG: Acetate + L-Homocysteine = Hydrogen sulfide + O Acetyl L homoserine C6H11NO4

Names: O-acetyl-L-homoserine:hydrogen sulfide S-(3-amino-3-carboxypropyl)transferase; O acetylhomoserine thiol lyase; O-aceytlhomoserine thiol lyase; O-acetylhomoserine aminocarboxypropyltransferase
EC numbers: 2.5.1.49 (O-acetylhomoserine aminocarboxypropyltransferase)
Source identifiers: BiGG AHHST, BiGG AHSERL2, BiGG AHSERL2_1
MetaNetX MNXR152923
